OR4F4 (olfactory receptor, family 4, subfamily F, member 4)
Signalling relations curated in SPIKE. Organism: Homo sapiens.

Member of: Olfactory receptors-F4 (family)